Reactions and enzymes of one metabolic pathway
- plastoquinol-plastocyanin reductase (EC 7.1.1.6) [Arabidopsis thaliana petC]: plastoquinol + 2 oxidized plastocyanin + 2 H+[side 1] = plastoquinone + 2 reduced plastocyanin + 4 H+[side 2]
   note: The reaction catalyzed by |FRAME: EC-7.1.1.6| is achieved by the Q-cycle. The Q-cycle can be divided into two halves.  In the first half, a molecule of |FRAME: Plastoquinols plastoquinol| transfers its electrons via bifurcation to two acceptors: the first electron is transferred to |FRAME: Plastocyanin-Reduced|, releasing a proton to the thylakoid lumen and forming a radical |FRAME: Semiplastoquinones semiplastoquinone|. The semiquinone radical donates the second electron to cytochrome b6, where it is transferred to a different |FRAME: PLASTOQUINONE plastoquinone| molecule, forming another |FRAME: Semiplastoquinones "semiplastoquinone radical"|. This sequence of events can be summarized by the following reaction:  |FRAME: RXN-22952|  In the second half of the cycle, another |FRAME: Plastoquinols plastoquinol| is processed in a similar manner. It too transfers its electrons via bifurcation to |FRAME: Plastocyanin-Reduced|, releasing a second proton to the thylakoid lumen and forming a radical |FRAME: Semiplastoquinones semiplastoquinone|. This radical transfers the second electron to cytochrome b6. However, at this point the second cycle differs from the first one, since the second electron reaches the semiquinone that formed during the first half cycle, resulting in its reduction to |FRAME: Plastoquinols plastoquinol|in a reaction that extracts two protons from the cytoplasmic side of the thylakoid membrane. This half cycle could be summarized as follows:  |FRAME: TRANS-RXN-509|; natural substrates, generic
   ids: KEGG R03817,R08409; MetaCyc PLASTOQUINOL--PLASTOCYANIN-REDUCTASE-RXN; BRENDA BR37057,BS453796
- succinate dehydrogenase (EC 1.3.5.1) [Homo sapiens SDHA, SDHB; Mus musculus Sdha, Sdhb; Saccharomyces cerevisiae S288C SDH1, SDH2, YJL045W; Escherichia coli K-12 frdA, frdB, sdhA, sdhB; Arabidopsis thaliana SDH1-1, SDH1-2, SDH2-1, SDH2-2, SDH2-3; Bacillus subtilis subsp. subtilis str. 168 sdhA, sdhB]: succinate + plastoquinone = fumarate + plastoquinol
   note: natural substrates
   ids: MetaCyc RXN1YI0-14
- cytochrome-c oxidase (EC 7.1.1.9) [Homo sapiens MT-CO1, MT-CO2, MT-CO3; Mus musculus Mtco1, Mt-co2, mt-Co3; Saccharomyces cerevisiae S288C COX1, COX2, COX3; Arabidopsis thaliana COX1, COX2, COX3; Bacillus subtilis subsp. subtilis str. 168 ctaD, ctaC, ctaE, ctaF]: reduced plastocyanin + dioxygen + H+ = H+ + oxidized plastocyanin + H2O
   note: natural substrates, generic
   ids: MetaCyc RXN1YI0-22
Gene names in square brackets are Swiss-Prot proteins with that EC number.

Pathway: succinate to cytochrome c oxidase via plastocyanin (MetaCyc pathway; reactions matched in BKMS-react)